Text mining of the figure suggests these Homo sapiens genes: GSDMD, FANCC, IL1B

Caption: Pyroptosis mediated by the pore-forming protein GSDMD is a necessary step of neuroinflammation and subsequent neuronal apoptosis after SCI. We demonstrated that deficiency of FANCC, a member of the FA gene family, can aggravate microglial pyroptosis and neuronal apoptosis via p38/NLRP3 signaling pathway
Paper: FANCC deficiency mediates microglial pyroptosis and secondary neuronal apoptosis in spinal cord contusion. Mingjie Xia, et al. Cell Biosci. 2022;12:82. PMC9164466, F7
Pathway figure: FANCC deficiency mediates microglial pyroptosis and secondary neuronal apoptosis in spinal cord contusion
